NCR1
Organism: Homo sapiens
Protein name: Natural cytotoxicity triggering receptor 1

Receptors in cell-cell communication lists:
1. SIGLEC7 (Sialic acid-binding Ig-like lectin 7): listed by Cellinker (via LIANA)
2. SIGLEC8 (Sialic acid-binding Ig-like lectin 8): listed by Cellinker (via LIANA)